MNXR144901: quinoprotein glucose dehydrogenase

Reaction: D-glucose + ubiquinone-2 = D-glucono-1,5-lactone + ubiquinol-8
Not balanced or not checked.
Compounds:
- D-glucose (MNXM1364061; chebi:4167), C6H12O6, charge 0, SMILES OC[C@H]1OC(O)[C@H](O)[C@@H](O)[C@@H]1O
- ubiquinone-2 (MNXM723089; chebi:46372), C19H26O4, charge 0, SMILES COC1=C(OC)C(=O)C(C/C=C(\C)CCC=C(C)C)=C(C)C1=O
- D-glucono-1,5-lactone (MNXM1369177; chebi:16217), C6H10O6, charge 0, SMILES O=C1O[C@H](CO)[C@@H](O)[C@H](O)[C@H]1O
- ubiquinol-8 (MNXM191; chebi:61682), C49H76O4, charge 0, SMILES COC1=C(O)C(C)=C(C/C=C(\C)CC/C=C(\C)CC/C=C(\C)CC/C=C(\C)CC/C=C(\C)CC/C=C(\C)CC/C=C(\C)CCC=C(C)C)C(O)=C1OC

The same reaction in each source database:
- ModelSEED rxn13897 (quinoprotein glucose dehydrogenase; QGDH): D-Glucose + Q = Gluconolactone + Ubiquinol-8
